tRNA-specific adenosine deaminase (tadA, PA4302)

Organism: Pseudomonas aeruginosa PAO1
Location: Cytoplasmic
General function: Energy production and conversion
Specific function: Deaminates adenosine-34 to inosine in tRNA-Arg2. Mutation in this protein makes E.coli resistant to the toxic proteins encoded by the gef gene family. Essential for cell viability

Metabolites:
Adenosine; Ammonia; Inosine; Water

Gene Ontology:
Function: binding; catalytic activity; cation binding; hydrolase activity; ion binding; metal ion binding; transition metal ion binding; zinc ion binding